Ac/N-end rule pathway

Organism: Homo sapiens
Source: HumanCyc (gene list; steps from MetaCyc)

Identifier: PWY-7800
Synonyms: N-Terminal acetylation-targeted N-End Rule pathway
Pathway class: Metabolic Clusters; Protein Modification
Linked pathways: an N-terminal Nα-acetyl-L-methionyl-L-tyrosyl-[protein] -> recognition by DOA10-type E3 ubiquitin transferase; an N-terminal Nα-acetyl-L-methionyl-L-tryptophyl-[protein] -> recognition by DOA10-type E3 ubiquitin transferase; an N-terminal Nα-acetyl-L-methionyl-L-phenylalanyl-[protein] -> recognition by DOA10-type E3 ubiquitin transferase; an N-terminal Nα-acetyl-L-methionyl-L-isoleucyl-[protein] -> recognition by DOA10-type E3 ubiquitin transferase; an N-terminal Nα-acetyl-L-methionyl-L-leucyl-[protein] -> recognition by DOA10-type E3 ubiquitin transferase; an N-terminal Nα-acetyl-L-methionyl-L-glutamyl-[protein] -> recognition by DOA10-type E3 ubiquitin transferase; an N-terminal-Nα-acetyl-L-methionyl-L-aspartyl-[protein] -> recognition by DOA10-type E3 ubiquitin transferase; an N-terminal Nα-acetyl-L-methionyl-L-glutaminyl-[protein] -> recognition by DOA10-type E3 ubiquitin transferase; an N-terminal-Nα-acetyl-L-methionyl-L-asparaginyl-[protein] -> recognition by DOA10-type E3 ubiquitin transferase; an N-terminal Nα-acetyl-L-valyl-[protein] -> recognition by DOA10-type E3 ubiquitin transferase; an N-terminal Nα-acetyl-L-threonyl-[protein] -> recognition by DOA10-type E3 ubiquitin transferase; an N-terminal Nα-acetyl-L-seryl-[protein] -> recognition by DOA10-type E3 ubiquitin transferase; an N-terminal Nα-acetyl-glycyl-[protein] -> recognition by DOA10-type E3 ubiquitin transferase; an N-terminal Nα-acetyl-L-cysteinyl-[protein] -> recognition by DOA10-type E3 ubiquitin transferase; an N-terminal N-acetyl-L-alanyl-[protein] -> recognition by DOA10-type E3 ubiquitin transferase
Expected taxonomic range: Eukaryota

Reaction steps:
1. an N-terminal-L-methionyl-L-seryl-[protein] + H2O => an N-terminal L-seryl-[protein] + L-methionine (EC 3.4.11.18; RXN-17876)
   enzyme: methionine aminopeptidase, encoded by METAP1, METAP2; cofactors: Co2+
2. acetyl-CoA + an N-terminal L-seryl-[protein] => an N-terminal Nα-acetyl-L-seryl-[protein] + coenzyme A + H+ (EC 2.3.1.255; RXN-17863)
   enzyme: N-terminal serine Nα-acetyltransferase, encoded by NAA15 + NAA10
3. an N-terminal-L-methionyl-L-alanyl-[protein] + H2O => an N-terminal L-alanyl-[protein] + L-methionine (EC 3.4.11.18; RXN-17873)
   enzyme: methionine aminopeptidase, encoded by METAP2, METAP1; cofactors: Co2+
4. acetyl-CoA + an N-terminal L-alanyl-[protein] => an N-terminal N-acetyl-L-alanyl-[protein] + coenzyme A + H+ (EC 2.3.1.255; RXN-17860)
   enzyme: N-terminal alanine Nα-acetyltransferase, encoded by NAA15 + NAA10
5. an N-terminal-L-methionyl-L-threonyl-[protein] + H2O => an N-terminal L-threonyl-[protein] + L-methionine (EC 3.4.11.18; RXN-17877)
   enzyme: methionine aminopeptidase, encoded by METAP2; cofactors: Co2+
6. acetyl-CoA + an N-terminal L-threonyl-[protein] => an N-terminal Nα-acetyl-L-threonyl-[protein] + coenzyme A + H+ (EC 2.3.1.255; RXN-17864)
   enzyme: N-terminal threonine Nα-acetyltransferase, encoded by NAA15 + NAA10
7. an N-terminal-L-methionyl-L-cysteinyl-[protein] + H2O => an N-terminal L-cysteinyl-[protein] + L-methionine (EC 3.4.11.18; RXN-17874)
   enzyme: methionine aminopeptidase, encoded by METAP2, METAP1; cofactors: Co2+
8. acetyl-CoA + an N-terminal L-cysteinyl-[protein] => an N-terminal Nα-acetyl-L-cysteinyl-[protein] + coenzyme A + H+ (EC 2.3.1.255; RXN-17861)
   enzyme: N-terminal cysteine Nα-acetyltransferase, encoded by NAA15 + NAA10
9. an N-terminal-L-methionyl-glycyl-[protein] + H2O => an N-terminal glycyl-[protein] + L-methionine (EC 3.4.11.18; RXN-17875)
   enzyme: methionine aminopeptidase, encoded by METAP1, METAP2; cofactors: Co2+
10. acetyl-CoA + an N-terminal glycyl-[protein] => an N-terminal Nα-acetyl-glycyl-[protein] + coenzyme A + H+ (EC 2.3.1.255; RXN-17862)
   enzyme: N-terminal glycine Nα-acetyltransferase, encoded by NAA15 + NAA10
11. an N-terminal-L-methionyl-L-valyl-[protein] + H2O => an N-terminal L-valyl-[protein] + L-methionine (EC 3.4.11.18; RXN-17878)
   enzyme: methionine aminopeptidase, encoded by METAP2; cofactors: Co2+; inhibited by O-(chloroacetylcarbamoyl)fumagillol, fumagillin, graphinone
12. acetyl-CoA + an N-terminal L-valyl-[protein] => an N-terminal Nα-acetyl-L-valyl-[protein] + coenzyme A + H+ (EC 2.3.1.255; RXN-17859)
   enzyme: N-terminal valine Nα-acetyltransferase, encoded by NAA15 + NAA10
13. acetyl-CoA + an N-terminal-L-methionyl-L-tyrosyl-[protein] => an N-terminal Nα-acetyl-L-methionyl-L-tyrosyl-[protein] + coenzyme A + H+ (EC 2.3.1.258, 2.3.1.256; RXN-17858)
   enzyme: N-terminal L-methionine Nα-acetyltransferase, encoded by NAA38 + NAA35 + NAA30, NAA50
14. an N-terminal-L-methionyl-L-tryptophyl-[protein] + acetyl-CoA => an N-terminal Nα-acetyl-L-methionyl-L-tryptophyl-[protein] + coenzyme A + H+ (EC 2.3.1.256; RXN-17857)
   enzyme: N-terminal methionine Nα-acetyltransferase, encoded by NAA38 + NAA35 + NAA30
15. acetyl-CoA + an N-terminal-L-methionyl-L-phenylalanyl-[protein] => an N-terminal Nα-acetyl-L-methionyl-L-phenylalanyl-[protein] + coenzyme A + H+ (EC 2.3.1.258, 2.3.1.256; RXN-17856)
   enzyme: N-terminal L-methionine Nα-acetyltransferase, encoded by NAA50
   enzyme: N-terminal methionine Nα-acetyltransferase, encoded by NAA38 + NAA35 + NAA30
16. an N-terminal-L-methionyl-L-isoleucyl-[protein] + acetyl-CoA => an N-terminal Nα-acetyl-L-methionyl-L-isoleucyl-[protein] + coenzyme A + H+ (EC 2.3.1.256; RXN-17855)
   enzyme: N-terminal methionine Nα-acetyltransferase, encoded by NAA38 + NAA35 + NAA30
17. acetyl-CoA + an N-terminal-L-methionyl-L-leucyl-[protein] => an N-terminal Nα-acetyl-L-methionyl-L-leucyl-[protein] + coenzyme A + H+ (EC 2.3.1.256, 2.3.1.258; RXN-17854)
   enzyme: N-terminal methionine Nα-acetyltransferase, encoded by NAA38 + NAA35 + NAA30
   enzyme: N-terminal L-methionine Nα-acetyltransferase, encoded by NAA50
18. an N-terminal-L-methionyl-L-glutamyl-[protein] + acetyl-CoA => an N-terminal Nα-acetyl-L-methionyl-L-glutamyl-[protein] + coenzyme A + H+ (EC 2.3.1.254; RXN-17853)
   enzyme: N-terminal methionine Nα-acetyltransferase, encoded by NAA25 + NAA20
19. an N-terminal-L-methionyl-L-aspartyl-[protein] + acetyl-CoA => an N-terminal-Nα-acetyl-L-methionyl-L-aspartyl-[protein] + coenzyme A + H+ (EC 2.3.1.254; RXN-17852)
   enzyme: N-terminal methionine Nα-acetyltransferase, encoded by NAA25 + NAA20
20. an N-terminal-L-methionyl-L-glutaminyl-[protein] + acetyl-CoA => an N-terminal Nα-acetyl-L-methionyl-L-glutaminyl-[protein] + coenzyme A + H+ (EC 2.3.1.254; RXN-17851)
   enzyme: N-terminal methionine Nα-acetyltransferase, encoded by NAA25 + NAA20
21. an N-terminal-L-methionyl-L-asparaginyl-[protein] + acetyl-CoA => an N-terminal-Nα-acetyl-L-methionyl-L-asparaginyl-[protein] + coenzyme A + H+ (EC 2.3.1.254; RXN-17850)
   enzyme: N-terminal methionine Nα-acetyltransferase, encoded by NAA25 + NAA20

Genes (10): METAP1, METAP2, NAA15, NAA10, NAA38, NAA35, NAA30, NAA50, NAA25, NAA20
